IEM 1460
Rattus norvegicus, Comparative Toxicogenomics Database, MeSH C110702

Interactions in context:
- IEM 1460 inhibits the reaction [[Oxidopamine co-treated with Levodopa] results in increased expression of PDYN mRNA] (PMID 20456008)
- IEM 1460 inhibits the reaction [Levodopa promotes the reaction [Oxidopamine results in increased expression of PENK mRNA]] (PMID 20456008)
